Gestrinone Drug Metabolism (SMP0130902)

Organism: Homo sapiens
Category: Metabolic

Proteins
Solute carrier organic anion transporter family member 1B1 (SLCO1B1, Q9Y6L6)

Compounds and other labels in the diagram
Gestrinone; Liver

Description
Gestrinone is a drug that is not metabolized by the human body as determined by current research and biotransformer analysis. Gestrinone passes through the liver and is then excreted from the body mainly through the kidney.

References
PMID 29126136, PMID 10358072, PMID 10601278, PMID 10644574